# 4alpha-(hydroxymethyl)-4beta,14alpha-dimethyl-9beta,19-cyclo-5alpha-ergost-24(24(1))-en-3beta-ol,ferrocytochrome-b5:oxygen oxidoreductase
KEGG reaction R12369

[Equation]
4alpha-(Hydroxymethyl)-4beta,14alpha-dimethyl-9beta,19-cyclo-5alpha-ergost-24(24(1))-en-3beta-ol + 2 Ferrocytochrome b5 + Oxygen + 2 H+ <=> 4alpha-Formyl-4beta,14alpha-dimethyl-9beta,19-cyclo-5alpha-ergost-24(24(1))-en-3beta-ol + 2 Ferricytochrome b5 + 2 H2O

[Compounds]
  H2O (C00001, H2O)
  Oxygen (C00007, O2)
  H+ (C00080, H)
  Ferricytochrome b5 (C00996)
  Ferrocytochrome b5 (C00999)
  4alpha-(Hydroxymethyl)-4beta,14alpha-dimethyl-9beta,19-cyclo-5alpha-ergost-24(24(1))-en-3beta-ol (C22114, C31H52O2)
  4alpha-Formyl-4beta,14alpha-dimethyl-9beta,19-cyclo-5alpha-ergost-24(24(1))-en-3beta-ol (C22115, C31H50O2)

[Substrate-product pairs]
  4alpha-(Hydroxymethyl)-4beta,14alpha-dimethyl-9beta,19-cyclo-5alpha-ergost-24(24(1))-en-3beta-ol / 4alpha-Formyl-4beta,14alpha-dimethyl-9beta,19-cyclo-5alpha-ergost-24(24(1))-en-3beta-ol (RC00893)

[Enzymes]
  plant 4,4-dimethylsterol C-4alpha-methyl-monooxygenase (EC 1.14.18.10)

[Comment]
  the second step of three-step reaction (see R12377, R12368+R12369+R12370)
